Kinase: EGFR (epidermal growth factor receptor)
Species: Homo sapiens
Database: PhosphoSitePlus kinase-substrate dataset
Notation: residue and position, then seven residues on each side, with modifiable residues in lower case

Substrates (56):
- TRIP13 (thyroid hormone receptor interactor 13): Y206 RLSSRYRyGQLIEIN in AAA (in vivo); Y56 HNIVFGDyTWTEFDE (in vivo and in vitro)
- MYL12A (myosin light chain 12A): Y155 DkkGNFNyIEFTRIL in EF-hand_11 (in vitro)
- PDP1 (pyruvate dehydrogenase phosphatase catalytic subunit 1): Y381 DQLNDNEyTkFIPPN in PP2C (in vitro)
- ABCA1 (ATP binding cassette subfamily A member 1): S2054 GGNkRKLsTAMALIG in ABC_tran (in vivo)
- CCDC88C (coiled-coil and HOOK domain protein 88C): Y2025 PQTVWyEyGCV____ (in vitro)
- EZR (ezrin): Y354 LMLRLQDyEEktKKA in ERM_helical (in vitro); Y146 kEVHksGyLSsERLI in FERM_M (in vitro)
- ANXA1 (annexin A1): Y21 IENEEQEyVQtVkss (in vitro)
- EPB41 (erythrocyte membrane protein band 4.1): Y418 RLDGENIyIRHSNLM (in vitro)
- PLD2 (phospholipase D2): Y296 LILkCSSyRQARWWA (in vitro)
- KCNJ4 (potassium inwardly rectifying channel subfamily J member 4): Y234 YMTQEGEyLPLDQRD in IRK_C (in vivo)
- RGS16 (regulator of G protein signaling 16): Y168 TLMEKDSyPRFLkSP in RGS (in vitro)
- CCDC50 (coiled-coil domain containing 50): Y304 SSHkGFHyKH_____ (in vivo); Y279 tDGEDADytHFtNQQ (in vivo); Y217 MAEEkKAykkAkERE (in vivo)
- PFKP (phosphofructokinase, platelet): Y64 VYFIYEGyQGMVDGG in PFK (in vivo and in vitro)
- ATM (ATM serine/threonine kinase): Y370 SLEIsQSyTttQRES (in vivo and in vitro)
- HDAC1 (histone deacetylase 1): Y72 TkYHSDDyIkFLRSI in Hist_deacetyl (in vivo)
- PKM (pyruvate kinase M1/2): Y148 kItLDNAyMEkCDEN in PK (in vivo and in vitro)
- PTK2 (protein tyrosine kinase 2): Y5 ___MAAAyLDPNLNH (in vivo and in vitro); Y194 ALEKKSNyEVLEkDV in FERM_M (in vivo and in vitro)
- SHC3 (SHC adaptor protein 3): Y218 GDGSDHPyyNSIPSK (in vitro); Y256 FAGKEQTyyQGRHLG (in vitro); Y301 PTGEAPTyVNTQQIP (in vitro); Y257 AGKEQTyyQGRHLGD (in vitro); Y283 RQGSSDIySTPEGKL (in vitro); Y219 DGSDHPyyNSIPSKM (in vitro)
- VAV2 (vav guanine nucleotide exchange factor 2): Y172 EDGGDDIyEDIIKVE (in vitro); Y142 TENDDDVyRSLEELA (in vitro); Y159 HDLGEDIyDCVPCED (in vitro)
- PPP2CA (protein phosphatase 2 catalytic subunit alpha): Y307 VTRRtPDyFl_____ (in vitro)
- CTNNB1 (catenin beta 1): Y142 AVVNLINyQDDAELA (in vivo and in vitro); Y654 RNEGVAtyAAAVLFR (in vitro)
- PELI1 (pellino E3 ubiquitin protein ligase 1): T264 EGLSHTPtVkHLEAL (in vivo); Y154 PPFTARIyAAGFDSS in Pellino (in vivo)
- GNAI1 (G protein subunit alpha i1): Y320 RKDTkEIyTHFTCAT in G-alpha (in vivo and in vitro); Y155 LNDSAAyyLNDLDRI in G-alpha (in vivo and in vitro); Y154 QLNDSAAyyLNDLDR in G-alpha (in vivo and in vitro)
- PCNA (proliferating cell nuclear antigen): Y211 QLTFALryLNFFtkA in PCNA_C (in vivo and in vitro)
- KCNN1 (potassium calcium-activated channel subfamily N member 1): Y109 KRKRLsDyALIFGMF in SK_channel (in vivo)
- NIBAN2 (niban apoptosis regulator 2): Y593 PIDWGEEysNSGGGG (in vivo and in vitro)
- LRRK1 (leucine rich repeat kinase 1): Y971 TQQTEEQyFQFLAKF in COR (in vivo and in vitro)
- GPRC5A (G protein-coupled receptor class C group 5 member A): Y350 WPsPykDyEVkKEGs (in vivo); Y320 GDtLyAPystHFQLQ (in vivo); Y317 EEtGDtLyAPystHF (in vivo); Y347 AHAWPsPykDyEVkK (in vivo)
- USP8 (ubiquitin specific peptidase 8): Y810 DYFNRNCyQDDINRS in UCH (in vitro); Y717 PsKLKRsyssPDItQ (in vitro)
- TLR3 (toll like receptor 3): Y858 FLEEIPDyKLNHALC in TIR (in vivo and in vitro)
- PTPN1 (protein tyrosine phosphatase non-receptor type 1): Y66 LHQEDNDyINAsLIk in Y_phosphatase (in vivo and in vitro)
- ASAP3 (ArfGAP with SH3 domain, ankyrin repeat and PH domain 3): Y34 FAAKMPRyRGAALAR in BAR_3 (in vivo and in vitro)
- AGO2 (argonaute RISC catalytic component 2): Y393 AsFNtDPyVREFGIM in ArgoL2 (in vitro)
- CCDC88A (coiled-coil and HOOK domain protein 88A): Y1799 QSkDsNPyAtLPRAS (in vitro); Y1765 PRktEDtyFISSAGk (in vitro)
- GAB1 (GRB2 associated binding protein 1): Y406 DAssQDCyDIPRAFP (in vitro); Y659 VADERVDyVVVDQQK (in vitro); Y373 AsDtDssyCIPTAGM (in vitro); Y589 SHDSEENyVPMNPNL (in vitro); Y447 SEELDENyVPMNPNs (in vitro); Y472 EPIQEANyVPMtPGT (in vitro); Y285 TEADGELyVFNTPSG (in vitro); Y627 KGDKQVEyLDLDLDs (in vitro)
- LYN (LYN proto-oncogene, Src family tyrosine kinase): Y32 RNTERtIyVRDPTSN (in vivo and in vitro)
- BECN1 (beclin 1): Y233 EAQyQREysEFkRQQ in APG6_N (in vivo and in vitro); Y229 LDQEEAQyQREysEF in APG6_N (in vivo and in vitro); Y352 KSKELPLyCSGGLRF in APG6 (in vivo and in vitro)
- MAPK3 (mitogen-activated protein kinase 3): T202 HDHtGFLtEyVAtRW in Pkinase (in vivo, rat kinase); Y204 HtGFLtEyVAtRWyr in Pkinase (in vivo, rat kinase)
- HDAC6 (histone deacetylase 6): Y570 SSNFDSIyICPSTFA in Hist_deacetyl (in vitro)
- IKBKE (inhibitor of nuclear factor kappa B kinase subunit epsilon): Y179 sVYGTEEyLHPDMYE in Pkinase (in vivo); Y153 GEEGQSIykLTDFGA in Pkinase (in vivo)
- CBL (Cbl proto-oncogene): Y371 TQEQyELyCEMGSTF (in vivo, mouse kinase)
- SCD (stearoyl-CoA desaturase): Y14 QDDISSSyTTTTTIT (in vivo and in vitro); Y55 PDIkDDIyDPTykDk (in vivo and in vitro); Y41 kLETMPLyLEDDIRP (in vivo and in vitro)
- KCND3 (potassium voltage-gated channel subfamily D member 3): Y136 GDCCYEEyKDRKREN (in vivo)
- SOX2 (SRY-box transcription factor 2): Y277 LRDMISMyLPGAEVP (in vivo)
- EGFR (epidermal growth factor receptor): Y1092 tFLPVPEyINQsVPk (in vivo and in vitro); Y1110 GsVQNPVyHNQPLNP (in vivo and in vitro); Y1197 stAENAEyLRVAPQS (in vivo and in vitro); Y1016 DVVDADEyLIPQQGF (in vivo and in vitro); Y869 LGAEEkEyHAEGGkV in PK_Tyr_Ser-Thr (in vivo); Y1172 IsLDNPDyQQDFFPk (in vivo and in vitro)
- HIP1 (huntingtin interacting protein 1): Y152 LLRTKMEyHTkNPRF in ANTH (in vivo)
- MAPK1 (mitogen-activated protein kinase 1): T185 HDHtGFLtEyVAtRW in Pkinase (in vivo, rat kinase); Y187 HtGFLtEyVAtRWyr in Pkinase (in vivo, rat kinase)
- PLCG1 (phospholipase C gamma 1): Y771 IGtAEPdyGALyEGR (in vitro); Y783 EGRNPGFyVEANPMP (in vitro)
- PPARD (peroxisome proliferator activated receptor delta): Y108 TIRMKLEyEKCERSC in zf-C4 (in vivo and in vitro)
- SQSTM1 (sequestosome 1): Y433 AALDtIQyskHPPPL in UBA_5 (in vivo)
- PPARG (peroxisome proliferator activated receptor gamma): Y74 YDLKLQEyQSAIkVE in PPARgamma_N (in vivo and in vitro)
- PRKDC (protein kinase, DNA-activated, catalytic subunit): T2609 LtPMFVEtQAsQGtL in DNAPKcs_CC5 (in vivo)
- STING1 (stimulator of interferon response cGAMP interactor 1): Y245 RVysNSIyELLENGQ in TMEM173 (in vivo and in vitro)
- SHC1 (SHC adaptor protein 1): Y194 EEPPDHQyyNDFPGK (in vitro); Y272 ELFDDPSyVNVQNLD (in vitro); Y239 EEPPDHQyyNDFPGK (in vivo and in vitro); Y240 EPPDHQyyNDFPGKE (in vivo and in vitro); Y317 ELFDDPSyVNVQNLD (in vivo and in vitro); Y195 EPPDHQyyNDFPGKE (in vitro)
- SPRED1 (sprouty related EVH1 domain containing 1): S105 KFGLTFQsPADARAF in WH1 (in vivo)
- GSTP1 (glutathione S-transferase pi 1): Y8 MPPyTVVyFPVRGRC in GST_N (in vivo and in vitro); Y4 ____MPPyTVVyFPV in GST_N (in vivo and in vitro); Y199 AFLAsPEyVNLPING (in vivo and in vitro)
